Drug: Polacrilin potassium (NF)
KEGG drug D05534
Also called: Amberlite IRP88 resin (TN)

Efficacy:
- Pharmaceutic aid (tablet disintegrant)

Cross-references:
- CAS: 54182-62-6
- PubChem: 47207200
